Pathway figure: Summary of the strategies for engineering the regulatory networks to enhance lycopene production in E
Paper: Metabolic Engineering Escherichia coli for the Production of Lycopene. Zhaobao Wang, et al. Molecules. 2020 Jul;25(14):3136. PMC7397254, F4
Possible Homo sapiens genes, matched automatically to the figure's text: IL31RA, WAS, NDUFAB1, KDM5D

Caption: Summary of the strategies for engineering the regulatory networks to enhance lycopene production in E. coli. (1) Acetyl phosphate (ACP), as an indicator of glucose flux, was set as a signal of the two-component regulon Ntr, to regulate the expression of idi and pps for lycopene biosynthesis. (2) Transcriptional engineering on the global regulator cAMP receptor protein (CRP) was conducted by using error-prone PCR and site-directed mutagenesis, to subtly balancing the whole metabolic pathway networks for improving the lycopene yield. (3) RpoS regulates the transcription of genes induced at the stationary phase and energy metabolism. (4) Crl regulated the expression of csgBA for curli surface fiber formation to promote the accumulation of lycopene in cells. (5) Genomic integration of related genes made the expression stable and controlled the expression intensity by gene copy number. (6) The AppY transcriptional regulator was relative to anaerobic energy metabolism.
